Reaction catalysed:
- ATP + H2O = ADP + phosphate + H(+)
Rhea reactions: ATP + H2O = ADP + phosphate + H(+) (RHEA:13065)
Cofactors recorded on its proteins: Mg(2+) (126), Mn(2+) (98), Zn(2+) (50), Fe(2+) (8)

- Japanese encephalitis virus (strain Nakayama) (JEV): P14403
- Japanese encephalitis virus (strain SA(v)) (JEV): P19110
- Japanese encephalitis virus (strain SA-14) (JEV): P27395
- Klebsiella pneumoniae: deaD (P33906)
- Klebsiella pneumoniae subsp. pneumoniae (strain ATCC 700721 / MGH 78578): rhlB (A6TGG9)
- Klebsiella variicola (strain 342) (Klebsiella pneumoniae): rhlB (B5XYY9)
- Kluyveromyces lactis (strain ATCC 8585 / CBS 2359 / DSM 70799 / NBRC 1267 / NRRL Y-1140 / WM37) (Yeast) (Candida sphaerica): DBP10 (Q6CIR0), DBP2 (Q6CIV2), DBP3 (Q6CT46), DBP4 (Q6CRF4), DBP5 (Q6CJU1), DBP6 (Q6CKZ4), DBP7 (Q6CK32), DBP8 (Q6CXW0), DBP9 (Q6CUI6), DED1 (Q6CLR3), DHH1 (Q6CSZ7), DRS1 (Q6CJV1), FAL1 (Q6CX73), HAS1 (Q6CXB7), TIF1 (Q6CXT4), MAK5 (Q6CTN7), MRH4 (Q6CWQ5), MSS116 (Q6CQA1), PRP28 (Q6CT49), PRP5 (Q6CKI1), ROK1 (Q6CSW1), RRP3 (Q6CT85), SPB4 (Q6CN92), SUB2 (Q6CM95)
- Kokobera virus (KOKV): Q32ZD5
- Kunjin virus (strain MRM61C): P14335
- Kyasanur forest disease virus (KFDV): D7RF80
- Lactate dehydrogenase elevating virus (strain C) (LDV): rep (Q06502)
- Lactate dehydrogenase elevating virus (strain Plagemann) (LDV): rep (Q83017)
- Langat virus (strain TP21): P29837
- Leishmania braziliensis: LbrM01_V2.0740 (Q25225)
- Leishmania infantum: LinJ01.0780 (A4HRK0)
- Leishmania major: LmjF.01.0770 (O62591)
- Lettuce infectious yellows virus (isolate United States/92) (LIYV): Q83045, ORF1a (Q83044)
- Lily symptomless virus (LSV): P27328
- Lily virus X: P27327
- Limosilactobacillus reuteri (Lactobacillus reuteri): cshA (Q9Z6C9)
- Listeria monocytogenes serovar 1/2a (strain ATCC BAA-679 / EGD-e): cshA (Q8Y8N0), cshB (Q8Y755), dbpA (Q8Y7M8)
- Lodderomyces elongisporus (strain ATCC 11503 / CBS 2605 / JCM 1781 / NBRC 1676 / NRRL YB-4239) (Yeast) (Saccharomyces elongisporus): DBP10 (A5DZT7), DBP2 (A5DS77), DBP3 (A5E1W4), DBP4 (A5E3K3), DBP5 (A5DZX2), DBP6 (A5E726), DBP8 (A5E0U9), DBP9 (A5E572), DED1 (A5DZE6), DRS1 (A5DY34), FAL1 (A5DWJ1), HAS1 (A5E2Z9), TIF1 (A5DVM3), MAK5 (A5DUB2), MRH4 (A5E5F7), MSS116 (A5DTK7), PRP28 (A5DU73), PRP5 (A5E058), ROK1 (A5E1N2), RRP3 (A5E6W6), SPB4 (A5E2I8), SUB2 (A5E3W5)
- Lolium latent virus (isolate Lolium/USA/US1/-) (LoLV): ORF1 (B1PS76)
- Louping ill virus (LIV): P22338
- Louping ill virus (isolate Grouses/Scotland/K/1980) (LIV): P35765
- Macaca fascicularis (Crab-eating macaque) (Cynomolgus monkey): DDX1 (Q4R7L5), DDX28 (Q4R4T6), DDX4 (Q4R5S7), DDX5 (Q4R6M5), EIF4A1 (Q4R8K5), EIF4A2 (Q4R4Y9), EIF4A3 (Q4R3Q1)
- Macaca mulatta (Rhesus macaque): DDX39B (Q5TM17)
- Mannheimia succiniciproducens (strain KCTC 0769BP / MBEL55E): rhlB (Q65RG7)
- Mayaro virus (strain Brazil) (MAYV): Q8QZ73
- Melanoplus sanguinipes entomopoxvirus (MsEPV): NPH2 (Q9YW06)
- Mengo encephalomyocarditis virus: P12296
- Methanocaldococcus jannaschii (strain ATCC 43067 / DSM 2661 / JAL-1 / JCM 10045 / NBRC 100440) (Methanococcus jannaschii): MJ0669 (Q58083), MJ1505 (Q58900)
- Meyerozyma guilliermondii (strain ATCC 6260 / CBS 566 / DSM 6381 / JCM 1539 / NBRC 10279 / NRRL Y-324) (Yeast) (Candida guilliermondii): DBP10 (A5DLR3), DBP2 (A5DL80), DBP3 (A5DAC8), DBP4 (A5DLF4), DBP5 (A5DBI5), DBP6 (A5DK47), DBP7 (A5DAR2), DBP8 (A5DLE0), DBP9 (A5DC85), DED1 (A5DQS0), DHH1 (A5DIP0), DRS1 (A5DKW3), FAL1 (A5DE68), HAS1 (A5DID7), TIF1 (A5DB98), MAK5 (A5DPU0), MRH4 (A5DR68), MSS116 (A5DEZ5), PRP28 (A5DF03), PRP5 (A5DDF4), ROK1 (A5DIX5), SPB4 (A5DGM4), SUB2 (A5DDN0)
- Middle East respiratory syndrome-related coronavirus (isolate United Kingdom/H123990006/2012) (MERS-CoV) (Betacoronavirus England 1): rep (K9N7C7)
- Molluscum contagiosum virus subtype 1 (MOCV) (MCVI): NPH2 (Q98218)
- Monkeypox virus (MPXV): OPG084 (A0A7H0DN56)
- Mosquito cell fusing agent (CFA flavivirus): P33515
- Murine coronavirus (strain 2) (MHV-2) (Murine hepatitis virus): rep (P0C6X8)
- Murine coronavirus (strain A59) (MHV-A59) (Murine hepatitis virus): rep (P0C6X9)
- Murine coronavirus (strain JHM) (MHV-JHM) (Murine hepatitis virus): rep (P0C6Y0)
- Murray valley encephalitis virus (strain MVE-1-51) (MVEV): P05769
- Mus musculus (Mouse): Aqr (Q8CFQ3), Ddx19a (Q61655), Ddx10 (Q80Y44), Ddx17 (Q501J6), Ddx18 (Q8K363), Ddx1 (Q91VR5), Ddx20 (Q9JJY4), Ddx21 (Q9JIK5), Ddx24 (Q9ESV0), Ddx25 (Q9QY15), Ddx27 (Q921N6), Ddx28 (Q9CWT6), Ddx31 (Q6NZQ2), D1Pas1 (P16381), Ddx3x (Q62167), Ddx3y (Q62095), Ddx41 (Q91VN6), Ddx42 (Q810A7), Ddx46 (Q569Z5), Ddx47 (Q9CWX9), Ddx49 (Q4FZF3), Ddx4 (Q61496), Ddx50 (Q99MJ9), Ddx51 (Q6P9R1), Ddx52 (Q8K301), Ddx54 (Q8K4L0), Ddx55 (Q6ZPL9), Ddx56 (Q9D0R4), Ddx59 (Q9DBN9), Ddx5 (Q61656), Ddx6 (P54823), Dhx15 (O35286), Dhx29 (Q6PGC1), Dhx30 (Q99PU8), Dhx32 (Q8BZS9), Dhx33 (Q80VY9), Dhx34 (Q9DBV3), Dhx36 (Q8VHK9), Dhx40 (Q6PE54), Dhx57 (Q6P5D3), Dhx58 (Q99J87), Dhx8 (A2A4P0), Dhx9 (O70133), Ddx39a (Q8VDW0), Ddx39b (Q9Z1N5), Fancm (Q8BGE5), G3bp1 (P97855), Helz (Q6DFV5), Eif4a1 (P60843), Eif4a2 (P10630), Eif4a3 (Q91VC3), Ifih1 (Q8R5F7), Mtrex (Q9CZU3), Rigi (Q6Q899), Skic2 (Q6NZR5), Supv3l1 (Q80YD1), Tdrd12 (Q9CWU0), Tdrd9 (Q14BI7), Snrnp200 (Q6P4T2), Ythdc2 (B2RR83)
- Mycobacterium tuberculosis (strain ATCC 25618 / H37Rv): deaD (P9WH05)
- Mycobacterium tuberculosis (strain CDC 1551 / Oshkosh): deaD (P9WH04)
- Mycoplasmoides genitalium (strain ATCC 33530 / DSM 19775 / NCTC 10195 / G37) (Mycoplasma genitalium): MG308 (P52271), MG425 (P47664)
- Mycoplasmoides pneumoniae (strain ATCC 29342 / M129 / Subtype 1) (Mycoplasma pneumoniae): MPN_443 (P75335), MPN_623 (P75172)
- Mycosarcoma maydis (Corn smut fungus) (Ustilago maydis): DBP10 (Q4P3W3), DBP2 (Q4PHU9), DBP3 (Q4PDT1), DBP4 (Q4P5U4), DBP5 (Q4P7Z8), DBP7 (Q4P0Y5), DBP8 (Q4PEX7), DBP9 (Q4P7M1), DED1 (Q4P733), DRS1 (Q4P9P3), FAL1 (Q4P184), HAS1 (Q4P6N0), TIF1 (Q4P331), PRP5 (Q4PFD9), RRP3 (Q4P3U9), SPB4 (Q4P9E5)
- Myxoma virus (strain Lausanne) (MYXV): OPG084 (Q9Q8Q2)
- Narcissus mosaic virus (NMV): P15095
- Ndumu virus (NDUV): H6SU00
- Neurospora crassa (strain ATCC 24698 / 74-OR23-1A / CBS 708.71 / DSM 1257 / FGSC 987): cyt-19 (Q1K8F7), dbp-10 (Q7S9J4), drh-1 (Q7SBC6), dbp-3 (Q7S5R1), dbp-4 (Q7RZ35), dbp-5 (Q8X0X2), dbp-7 (Q7S873), dbp-8 (Q7RYZ7), dbp-9 (Q7S6F3), drh-9 (Q9P6U9), drh-10 (Q7S5D9), drh-11 (P0C2N8), fal-1 (Q9P735), has-1 (Q7S2N9), tif-1 (Q7RV88), mak-5 (Q7RZH4), drh-15 (Q7SBR1), prp-28 (Q7SEL0), prp-5 (Q7SH33), drh-16 (Q7SFC8), spb-4 (Q873H9)
- Nicotiana plumbaginifolia (Leadwort-leaved tobacco) (Tex-Mex tobacco): P41379, P41380
- Nicotiana sylvestris (Wood tobacco) (South American tobacco): P46942
- Nicotiana tabacum (Common tobacco): P41382, Q40465, Q40466, Q40467, Q40468, Q40469, Q40470, P41381, Q40471
- Nudaurelia capensis beta virus (isolate Pine emperor moth/South Africa) (NbetaV): Q9YRB3
- O'nyong-nyong virus (strain Gulu) (ONNV): P13886
- O'nyong-nyong virus (strain Igbo Ora) (ONNV) (Igbo Ora virus): O90370
- O'nyong-nyong virus (strain SG650) (ONNV): O90368
- Odontoglossum ringspot virus (isolate Korean Cy) (ORSV-Cy): P89659
- Odontoglossum ringspot virus (isolate Singapore 1) (ORSV): Q84133
- Omsk hemorrhagic fever virus (OHFV): Q7T6D2
- Oryctolagus cuniculus (Rabbit): EIF4A1 (P29562)
- Oryza sativa subsp. indica (Rice): RH10 (A2XKG2), OsI_016050 (A2XVF7), OsI_028228 (A2YV85), H0219H12.4 (Q01IJ3)
- Oryza sativa subsp. japonica (Rice): EIF4A3A (Q5VNM3), EIF4A3B (Q10I26), Os06g0701100 (P35683), Os02g0221300 (Q0E2Q3), Os02g0146600 (Q6Z2Z4), RH10 (Q7Y183), Os10g0503700 (Q109G2), Os04g0510400 (A3AVH5), Os01g0172200 (Q5VQL1), AIP2 (Q5JK84), Os03g0728800 (Q6ATJ8), RH17 (Q0DLB9), Os01g0164500 (Q761Z9), Os02g0795900 (Q0DWT8), Os01g0197200 (Q5QMN3), Os03g0708600 (Q53RK8), Os09g0383400 (Q6H601), Os03g0308500 (Q10MH8), Os01g0618400 (Q5ZBH5), Os01g0618500 (Q0JL73), Os03g0802700 (Q84T03), Os12g0481100 (Q0INC5), Os08g0416100 (A3BT52), Os01g0911100 (Q5N7W4), Os06g0526600 (Q0DBU5), Os07g0517000 (Q0D622), Os02g0150100 (Q0E3X4), Os06g0697200 (Q5Z6G5), Os07g0633500 (Q8L4E9), PL10A (Q75HJ0), Os03g0158200 (Q10RI7), Os01g0184500 (Q5VRY0), Os03g0827700 (Q0DM51), Os01g0549400 (Q5JKF2), Os02g0201900 (Q0E2Z7), Os08g0159900 (Q84UQ1), Os08g0154200 (Q0J7Y8), Os02g0636300 (Q6H874), Os03g0219700 (Q10PV9), Os02g0826100 (Q6K7R9), Os03g0108600 (Q0DVX2), Os06g0535100 (Q0DBS1), Os06g0602400 (Q0DB53), PL10B (Q6Z4K6), Os11g0599500 (Q2R1M8), Os07g0143700 (Q0D8N0), AIP1 (Q0JM17), Os07g0647900 (Q5K5B6), Os01g0970600 (Q0JFN7), Os07g0301200 (Q6YS30), Os04g0533000 (Q7XMK8), Os09g0520700 (Q650T9), Os02g0641800 (Q6H7S2), Os12g0611200 (Q0ILZ4), LOC_Os04g38630 (Q7X745), SUV3 (Q10D00)
- Pacific salmon nidovirus (PsNV): rep (A0AAE6IRP8)
- Pan troglodytes (Chimpanzee): DDX3Y (Q6GVM6), DDX5 (A5A6J2), DHX16 (Q7YR39), DDX39B (P60024), EIF4A1 (A5A6N4)
- Papaya mosaic potexvirus (PMV): P20951
- Parastagonospora nodorum (strain SN15 / ATCC MYA-4574 / FGSC 10173) (Glume blotch fungus) (Phaeosphaeria nodorum): DBP10 (Q0UMB6), DBP3 (Q0UY62), DBP4 (Q0UMB9), DBP5 (Q0UCB9), DBP7 (Q0UHM7), DBP8 (Q0U8V9), DBP9 (Q0UZ59), DED1 (Q0UWA6), DHH1 (Q0U7S9), DRS1 (Q0V1Z7), FAL1 (Q0UAT0), HAS1 (Q0UR48), TIF1 (Q0UU86), MAK5 (Q0U6X2), MRH4 (Q0U397), MSS116 (Q0UG00), PRP28 (Q0UWC8), PRP5 (Q0UN57), RRP3 (Q0UK12), SPB4 (Q0UP45), SUB2 (Q0TXZ2)
- Pasteurella multocida (strain Pm70): rhlB (Q9CJS1)
- Peanut clump virus (isolate 87/TGTA2) (PCV): rep (Q84687)
- Pectobacterium atrosepticum (strain SCRI 1043 / ATCC BAA-672) (Erwinia carotovora subsp. atroseptica): rhlB (Q6CZD9)
- Pectobacterium carotovorum subsp. carotovorum (strain PC1): rhlB (C6DHF5)
- Pelophylax lessonae (Pool frog) (Rana lessonae): ddx4 (Q3MSQ8)
- Penaeus vannamei (Whiteleg shrimp) (Litopenaeus vannamei): vasa (Q4JG17)
- Pepper mild mottle virus (strain Japan) (PMMV-J): P89657
- Pepper mild mottle virus (strain Spain) (PMMV-S): P29098
- Photobacterium profundum (strain SS9): rhlB (Q6LLL5)
- Photorhabdus laumondii subsp. laumondii (strain DSM 15139 / CIP 105565 / TT01) (Photorhabdus luminescens subsp. laumondii): rhlB (Q7MYL2)
- Plantago asiatica mosaic potexvirus (P1AMV): Q07518
- Pongo abelii (Sumatran orangutan) (Pongo pygmaeus abelii): DDX1 (Q5NVJ8), DDX23 (Q5RC67), DDX24 (Q5RDL2), DDX3Y (Q5RF43), DDX42 (Q5R7D1), DDX46 (Q5R6D8), DDX5 (Q5R4I9), DDX6 (Q5RFQ5), DHX15 (Q5RAZ4), DHX30 (Q5R607), DHX35 (Q5RBD4), DHX40 (Q5R864), DHX9 (Q5R874), DDX39B (Q5RE47), G3BP1 (Q5RB87), EIF4A1 (Q5R5F5), EIF4A2 (Q5R4X1), YTHDC2 (Q5R746)
- Porcine epidemic diarrhea virus (strain CV777) (PEDV): rep (P0C6Y4)
- Porcine reproductive and respiratory syndrome virus (PRRSV): A6YQT5
- Porcine reproductive and respiratory syndrome virus (isolate Pig/United States/SD 01-08/2001) (PRRSV): A0MD28
- Porcine reproductive and respiratory syndrome virus (strain 16244B) (PRRSV): rep (Q9YN02)
- Porcine reproductive and respiratory syndrome virus (strain HB-1) (PRRSV): rep (Q8B912)
- Porcine reproductive and respiratory syndrome virus (strain Lelystad) (PRRSV): rep (Q04561)
- Porcine reproductive and respiratory syndrome virus (strain VR-2332) (PRRSV): rep (Q9WJB2)
- Porcine transmissible gastroenteritis coronavirus (strain Purdue) (TGEV): rep (P0C6Y5)
- Potato mop-top virus (isolate Potato/Sweden/Sw) (PMTV): rep (Q9QBU0)
- Potato virus M (strain Russian) (PVM): ORF1 (P17965)
- Potato virus S (strain Peruvian): P22657
- Potato virus X (PVX): P09395
- Potato virus X (strain CP) (PVX): P22591
- Potato virus X (strain HB) (PVX): Q07630
- Potato virus X (strain X3) (PVX): P17779
- Proteus mirabilis (strain HI4320): rhlB (B4F1V3)
- Pseudoalteromonas atlantica (strain T6c / ATCC BAA-1087): rhlB (Q15N18)
- Pseudomonas aeruginosa (strain ATCC 15692 / DSM 22644 / CIP 104116 / JCM 14847 / LMG 12228 / 1C / PRS 101 / PAO1): rhlB (Q9HXE5)
- Pseudomonas aeruginosa (strain LESB58): rhlB (B7UUT0)
- Pseudomonas aeruginosa (strain UCBPP-PA14): rhlB (Q02S21)
- Pseudomonas putida (strain ATCC 47054 / DSM 6125 / CFBP 8728 / NCIMB 11950 / KT2440): rhlB (Q88NB7)
- Pseudomonas syringae pv. tomato (strain ATCC BAA-871 / DC3000): rhlB (Q887N8)
- Psychromonas ingrahamii (strain DSM 17664 / CCUG 51855 / 37): rhlB (A1SZG4)
- Pyricularia oryzae (strain 70-15 / ATCC MYA-4617 / FGSC 8958) (Rice blast fungus) (Magnaporthe oryzae): DBP10 (A4R5B8), DBP2 (A4QSS5), DBP4 (A4RGU2), DBP5 (A4RIF1), DBP7 (A4QX49), DBP8 (A4R8G3), DBP9 (A4QTR1), DED1 (A4RHF1), DHH1 (A4R715), DRS1 (A4QYM6), FAL1 (A4QU31), HAS1 (A4R8B5), TIF1 (A4QVP2), MAK5 (A4REU9), MRH4 (A4QTC6), PRP28 (A4RK80), PRP5 (A4RN46), ROK1 (A4RMV8), RRP3 (A4RGD1), SUB2 (A4RBS3)
- Rabbit fibroma virus (strain Kasza) (RFV) (Shope fibroma virus (strain Kasza)): OPG084 (Q9Q927)
- Raspberry bushy dwarf virus (isolate Malling Jewel raspberry/R15) (RBDV): Q05983
- Rattus norvegicus (Rat): Ddx1 (Q641Y8), Ddx21 (Q3B8Q1), Ddx25 (Q9QY16), Ddx46 (Q62780), Ddx4 (Q64060), Ddx52 (Q99PT0), Ddx59 (Q66HG7), Dhx30 (Q5BJS0), Dhx36 (D4A2Z8), Dhx40 (Q5XI69), Ddx39a (Q5U216), Ddx39b (Q63413), Eif4a2 (Q5RKI1), Eif4a3 (Q3B8Q2), Supv3l1 (Q5EBA1), Tdrd9 (Q3MHU3), Snrnp200 (F1LNJ2)
- Reovirus type 1 (strain Lang) (T1L) (Mammalian orthoreovirus 1): L3 (Q9WAB2)
- Reovirus type 2 (strain D5/Jones) (T2J) (Mammalian orthoreovirus 2): Q9WAB1
- Reovirus type 3 (strain Dearing) (T3D) (Mammalian orthoreovirus 3): L3 (P15024)
- Rocio virus (ROCV): Q32ZD4
- Ross river virus (strain NB5092) (RRV): P13887
- Ross river virus (strain T48) (RRV): P13888
- Rubella virus (RUBV): NSP (G3M8F4)
- Rubella virus (strain BRD1) (RUBV): Q6X2U4
- Rubella virus (strain BRDII) (RUBV): Q6X2U2
- Rubella virus (strain Cendehill) (RUBV): Q9J6K9
- Rubella virus (strain M33) (RUBV): Q86500
- Rubella virus (strain RA27/3 vaccine) (RUBV): O40955
- Rubella virus (strain RN-UK86) (RUBV): Q8BCR0
- Rubella virus (strain TO-336 vaccine) (RUBV): Q99IE7
- Rubella virus (strain TO-336) (RUBV): Q99IE5
- Rubella virus (strain Therien) (RUBV): P13889
- Saccharomyces cerevisiae (strain ATCC 204508 / S288c) (Baker's yeast): SLH1 (P53327), BRR2 (P32639), DBP10 (Q12389), DBP1 (P24784), DBP2 (P24783), DBP3 (P20447), HCA4 (P20448), DBP5 (P20449), DBP6 (P53734), DBP7 (P36120), DBP8 (P38719), DBP9 (Q06218), DED1 (P06634), DHH1 (P39517), ECM16 (Q04217), DHR2 (P36009), DRS1 (P32892), ECM32 (P32644), FAL1 (Q12099), HAS1 (Q03532), TIF1 (P10081), MAK5 (P38112), MRH4 (P53166), MSS116 (P15424), MTR4 (P47047), PRP16 (P15938), PRP22 (P24384), PRP28 (P23394), PRP2 (P20095), PRP43 (P53131), PRP5 (P21372), ROK1 (P45818), RRP3 (P38712), SKI2 (P35207), SPB4 (P25808), SUB2 (Q07478), SUV3 (P32580), YLR419W (Q06698)
- Saccharomyces cerevisiae (strain YJM789) (Baker's yeast): DBP10 (A6ZXU0), DBP1 (A6ZWD3), DBP2 (A6ZRX0), DBP3 (A6ZUA1), DBP4 (A6ZPU3), DBP5 (A6ZNQ1), DBP6 (A6ZSB3), DBP7 (A6ZZY8), DBP8 (A6ZT77), DBP9 (A7A1G0), DED1 (A6ZP47), DHH1 (A6ZXG9), DRS1 (A7A0P8), FAL1 (A6ZXY5), TIF1 (A6ZQJ1), MAK5 (A6ZL85), MRH4 (A6ZUB2), PRP5 (A6ZLH6), ROK1 (A6ZU15), RRP3 (A6ZSX1), SPB4 (A7A237), SUB2 (A6ZXP4)
- Saccharomyces paradoxus (Yeast) (Saccharomyces douglasii): SUV3 (O74727)
- Saffold virus (SafV) (Human TMEV-like virus-Saffold): C0MHL9
- Sagiyama virus (SAGV): Q9JGL0
- Salivirus A (isolate Human/Nigeria/NG-J1/2007) (SV-A): C5MSH2
- Salmo salar (Atlantic salmon): eif4a3 (B5DG42)
- Salmonella agona (strain SL483): rhlB (B5EZ40)
- Salmonella arizonae (strain ATCC BAA-731 / CDC346-86 / RSK2980): rhlB (A9MJ29)
- Salmonella choleraesuis (strain SC-B67): rhlB (Q57HT6)
- Salmonella dublin (strain CT_02021853): rhlB (B5FN74)
- Salmonella enteritidis PT4 (strain P125109): rhlB (B5QVH2)
- Salmonella gallinarum (strain 287/91 / NCTC 13346): rhlB (B5RFS3)
- Salmonella heidelberg (strain SL476): rhlB (B4TB13)
- Salmonella newport (strain SL254): rhlB (B4SZ26)
- Salmonella paratyphi A (strain AKU_12601): rhlB (B5BIS9)
- Salmonella paratyphi B (strain ATCC BAA-1250 / SPB7): rhlB (A9MXF3)
- Salmonella paratyphi C (strain RKS4594): rhlB (C0Q2V9)
- Salmonella schwarzengrund (strain CVM19633): rhlB (B4TNT3)
- Salmonella typhi: rhlB (P0A2P1)
- Salmonella typhimurium (strain LT2 / SGSC1412 / ATCC 700720): rhlB (P0A2P0)
- Scheffersomyces stipitis (strain ATCC 58785 / CBS 6054 / NBRC 10063 / NRRL Y-11545) (Yeast) (Pichia stipitis): DBP10 (A3LZT3), DBP2 (A3LQW7), DBP3 (A3LRW2), DBP4 (A3GGE9), DBP5 (A3GH91), DBP6 (A3LSJ2), DPB7 (A3LWH3), DBP8 (A3LP87), DBP9 (A3LV40), DED1 (A3LQ01), DHH1 (A3LWX3), DRS1 (A3LSN3), FAL1 (A3GFV3), HAS1 (A3LNR6), TIF1 (A3GFI4), MAK5 (A3GG51), MRH4 (A3LT90), PRP28 (A3LNL1), PRP5 (A3LQ55), ROK1 (A3GHW9), RRP3 (A3LS22), SPB4 (A3LX02), SUB2 (A3LST5)
- Schizosaccharomyces pombe (strain 972 / ATCC 24843) (Fission yeast): rqt2 (O60072), brr2 (Q9UT24), cdc28 (Q10752), dbp10 (Q09719), dbp2 (P24782), dbp3 (Q10202), dbp4 (Q9UTP9), dbp5 (Q09747), dbp6 (Q76PD3), dbp7 (O60173), dbp8 (Q9HGM5), dbp9 (O60080), ded1 (O13370), ste13 (Q09181), prp43 (O42945), ddx27 (Q09903), tif412 (Q10055), has1 (Q09916), hrr1 (O74465), tif1 (P47943), mak5 (O74393), mrh5 (O74356), mss116 (O13622), prh1 (Q03319), prp11 (Q9P7C7), prp16 (Q9P774), prp22 (O42643), prp28 (Q9Y7T7), rok1 (Q09775), rrp3 (Q9P6N8), spb4 (O74764), uap56 (O13792), suv3 (O94445), ucp12 (O94536), SPAPB1A10.06c (Q9HDY4), SPAC20H4.09 (Q9HE06)
- Sclerotinia sclerotiorum (strain ATCC 18683 / 1980 / Ss-1) (White mold) (Whetzelinia sclerotiorum): dbp10 (A7ESL7), dbp2 (A7E449), dbp3 (A7EYW0), dbp4 (A7ESL8), dbp5 (A7EY76), dbp7 (A7F8V8), dbp8 (A7E436), dbp9 (A7EM78), ded1 (A7EJY3), drs1 (A7F4L5), fal1 (A7EM88), tif1 (A7EGL7), mak5 (A7EAY2), mrh4 (A7EWH6), prp28 (A7EGG4), prp5 (A7ENE0), rrp3 (A7EML8), spb4 (A7F2S3), sub2 (A7EIX7)
- Sclerotinia sclerotiorum debilitation-associated virus (isolate Sclerotinia/China/Xie/-) (SsDRV): Q6YI57
- Semliki forest virus (SFV): P08411
- Seneca Valley virus (isolate -/United States/SSV-001/2002) (SVV): Q155Z9
- Serratia proteamaculans (strain 568): rhlB (A8G828)
- Severe acute respiratory syndrome coronavirus (SARS-CoV): rep (P0C6X7)
- Severe acute respiratory syndrome coronavirus 2 (2019-nCoV) (SARS-CoV-2): rep (P0DTD1)
- Shallot virus X (ShVX): ORF1 (Q04575)
- Shewanella amazonensis (strain ATCC BAA-1098 / SB2B): rhlB (A1SAL1)
- Shewanella baltica (strain OS155 / ATCC BAA-1091): rhlB (A3D9I5)
- Shewanella baltica (strain OS185): rhlB (A6WTD3)
- Shewanella baltica (strain OS195): rhlB (A9L5D5)
- Shewanella baltica (strain OS223): rhlB (B8E670)
- Shewanella denitrificans (strain OS217 / ATCC BAA-1090 / DSM 15013): rhlB (Q12S35)
- Shewanella frigidimarina (strain NCIMB 400): rhlB (Q088J2)
- Shewanella halifaxensis (strain HAW-EB4): rhlB (B0TJ29)
- Shewanella loihica (strain ATCC BAA-1088 / PV-4): rhlB (A3Q9R3)
- Shewanella oneidensis (strain ATCC 700550 / JCM 31522 / CIP 106686 / LMG 19005 / NCIMB 14063 / MR-1): rhlB (Q8EJQ5)
- Shewanella pealeana (strain ATCC 700345 / ANG-SQ1): rhlB (A8GZJ0)
- Shewanella piezotolerans (strain WP3 / JCM 13877): rhlB (B8CHZ1)
- Shewanella putrefaciens (strain CN-32 / ATCC BAA-453): rhlB (A4YB09)
- Shewanella sediminis (strain HAW-EB3): rhlB (A8G0U0)
- Shewanella sp. (strain ANA-3): rhlB (A0KS84)
- Shewanella sp. (strain MR-4): rhlB (Q0HN76)
- Shewanella sp. (strain MR-7): rhlB (Q0HQL1)
- Shewanella sp. (strain W3-18-1): rhlB (A1RFB3)
- Shewanella woodyi (strain ATCC 51908 / MS32): rhlB (B1KQF6)
- Shigella boydii serotype 18 (strain CDC 3083-94 / BS512): rhlB (B2TU12)
- Shigella boydii serotype 4 (strain Sb227): rhlB (Q31UK5)
- Shigella dysenteriae serotype 1 (strain Sd197): rhlB (Q329V8)
- Shigella flexneri: deaD (P0A9P8), rhlB (P0A8K0)
- Shigella flexneri serotype 5b (strain 8401): rhlB (Q0SYX0)
- Shigella sonnei (strain Ss046): rhlB (Q3YVI4)
- Simian hemorrhagic fever virus (SHFV): rep (Q68772)
- Sindbis virus (SINV): P03317
- Sindbis virus subtype Ockelbo (strain Edsbyn 82-5) (OCKV) (Ockelbo virus): P27283
- Sodalis glossinidius (strain morsitans): rhlB (Q2NQB2)
- Soil-borne wheat mosaic virus (strain United States/Nebraska/1981) (SBWMV): rep (Q89249)
- Solenopsis invicta virus 3 (SINV-3): C1JCT2, C1JCT1
- Southern elephant seal virus (SESV): H6SU02
- Spinacia oleracea (Spinach): RH7 (Q41382)
- Spodoptera frugiperda ascovirus 1a (SfAV-1a): ORF9 (Q0E592)
- St. louis encephalitis virus (strain MS1-7): P09732
- Staphylococcus aureus (strain COL): cshA (Q5HEB9)
- Staphylococcus aureus (strain MRSA252): cshA (Q6GEZ3)
- Staphylococcus aureus (strain MSSA476): cshA (Q6G7M9)
- Staphylococcus aureus (strain MW2): cshA (Q7A0D2)
- Staphylococcus aureus (strain Mu50 / ATCC 700699): cshA (Q99SH6)
- Staphylococcus aureus (strain N315): cshA (Q7A4G0)
- Staphylococcus aureus (strain NCTC 8325 / PS 47): cshA (Q2FWH5), cshB (Q2FY15)
- Staphylococcus aureus (strain USA300): cshA (Q2FF45)
- Staphylococcus aureus (strain bovine RF122 / ET3-1): cshA (Q2YUH3)
- Staphylococcus epidermidis (strain ATCC 12228 / FDA PCI 1200): cshA (Q8CRP6)
- Staphylococcus epidermidis (strain ATCC 35984 / DSM 28319 / BCRC 17069 / CCUG 31568 / BM 3577 / RP62A): cshA (Q5HME0)
- Staphylococcus haemolyticus (strain JCSC1435): cshA (Q4L7W0)
- Staphylococcus saprophyticus subsp. saprophyticus (strain ATCC 15305 / DSM 20229 / NCIMB 8711 / NCTC 7292 / S-41): cshA (Q49Z29)
- Strawberry mild yellow edge-associated virus (SMYEaV): P28897
- Streptococcus pneumoniae (strain ATCC BAA-255 / R6): cshA (P0A4D8)
- Streptococcus pneumoniae serotype 4 (strain ATCC BAA-334 / TIGR4): cshA (P0A4D7)
- Strongylocentrotus purpuratus (Purple sea urchin): PRP1 (O17438)
- Sunn-hemp mosaic virus (SHMV) (TMV strain cowpea): P89202
- Sus scrofa (Pig): DDX4 (Q6GWX0), DHX16 (Q767K6), DDX39B (Q29024), EIF4A3 (A6M931), RIGI (Q9GLV6)
- Synechocystis sp. (strain ATCC 27184 / PCC 6803 / Kazusa): crhR (Q55804)
- Taeniopygia guttata (Zebra finch) (Poephila guttata): EIF4A3 (B5FZY7)
- Tembusu virus (TMUV): G1CRV4
- Theiler's murine encephalomyelitis virus (strain BeAn 8386) (TMEV): P08544
- Theiler's murine encephalomyelitis virus (strain DA) (TMEV): P13899
- Theiler's murine encephalomyelitis virus (strain GDVII) (TMEV): P08545
- Thermochaetoides thermophila (strain DSM 1495 / CBS 144.50 / DAOM 24625 / IMI 039719) (Chaetomium thermophilum): DBP2 (G0SFM2)
- Tick-borne encephalitis virus (strain Hypr) (TBEV): Q01299
- Tick-borne encephalitis virus European subtype (strain Neudoerfl) (NEUV) (Neudoerfl virus): P14336
- Tick-borne encephalitis virus Far Eastern subtype (strain Sofjin) (SOFV) (Sofjin virus): P07720
- Tick-borne powassan virus (strain LB) (POWV) (Powassan virus): Q04538
- Tobacco mild green mosaic virus (TMGMV) (TMV strain U2): P18339
- Tobacco mosaic virus (strain B935A) (TMV): Q9YQ08
- Tobacco mosaic virus (strain Korean NC 82) (TMV): P30738
- Tobacco mosaic virus (strain OM) (TMV): O93058
- Tobacco mosaic virus (strain Rakkyo) (TMV-R): Q98745
- Tobacco mosaic virus (strain vulgare) (TMV) (Tobacco mosaic virus (strain U1)): P03586
- Tobacco rattle virus (isolate PpK20) (TRV): Q9J942
- Tobacco rattle virus (strain PSG): P05079
- Tobacco rattle virus (strain SYM): P05080
- Tobamovirus Ob: P90211
- Tolumonas auensis (strain DSM 9187 / NBRC 110442 / TA 4): rhlB (C4LB49)
- Tomato brown rugose fruit virus (isolate TOBRFV/Tomato/Jordan/Tom1-Jo/2015) (ToBRFV): A0A0S2T050
- Tomato mosaic virus (strain Kazakh K1) (ToMV) (TMV strain K1): Q9Q1T8
- Tomato mosaic virus (strain Kazakh K2) (ToMV) (TMV strain K2): P89676
- Tomato mosaic virus (strain L) (ToMV) (TMV strain tomato): P03587
- Tomato mosaic virus (strain S-1) (ToMV): Q9YKD6
- Trichoplusia ni ascovirus 2c (TnAV-2c): ORF161 (Q06VC2)
- Triticum aestivum (Wheat): P41378
- Trypanosoma brucei brucei: HEL64 (Q26696)
- Trypanosoma brucei brucei (strain 927/4 GUTat10.1): Tb09.160.3270 (Q38F76), REH2 (Q581T1)
- Trypanosoma cruzi (strain CL Brener): Tc00.1047053511585.190 (Q4E162)
- Turnip vein-clearing virus (TVCV): Q88920
- Usutu virus (USUV): Q5WPU5
- Vaccinia virus (strain Ankara) (VACV): OPG084 (O57193)
- Vaccinia virus (strain Copenhagen) (VACV): OPG084 (P20502)
- Vaccinia virus (strain Tian Tan) (VACV): OPG084 (Q9JFC3)
- Vaccinia virus (strain Western Reserve) (VACV) (Vaccinia virus (strain WR)): OPG084 (P12927)
- Vanderwaltozyma polyspora (strain ATCC 22028 / DSM 70294 / BCRC 21397 / CBS 2163 / NBRC 10782 / NRRL Y-8283 / UCD 57-17) (Kluyveromyces polysporus): DBP10 (A7TGW7), DBP2 (A7TTT5), DBP3 (A7TJ36), DBP4 (A7TJ71), DBP6 (A7TFZ9), DBP7 (A7TNT1), DBP8 (A7TK63), DBP9 (A7TPC9), DED1 (A7TKR8), DHH1 (A7TGU7), DRS1 (A7TJM9), FAL1 (A7TEF4), TIF1 (A7TK55), MAK5 (A7TEG8), MRH4 (A7TE77), PRP5 (A7TJK8), ROK1 (A7TT88), RRP3 (A7TS37), SPB4 (A7TJS7), SUB2-1 (A7TLA0), SUB2-2 (A7TJT7)
- Variola virus: OPG084 (P0DSU6)
- Variola virus (isolate Human/India/Ind3/1967) (VARV) (Smallpox virus): OPG084 (P0DSU5)
- Venezuelan equine encephalitis virus (VEEV): Q8V294
- Venezuelan equine encephalitis virus (strain 3880) (VEEV): P36327
- Venezuelan equine encephalitis virus (strain Mena II) (VEEV): Q9WJC7
- Venezuelan equine encephalitis virus (strain P676) (VEEV): P36328
- Venezuelan equine encephalitis virus (strain Trinidad donkey) (VEEV): P27282
- Vibrio atlanticus (strain LGP32) (Vibrio splendidus (strain Mel32)): rhlB (B7VME9)
- Vibrio campbellii (strain ATCC BAA-1116): rhlB (A7MXT4)
- Vibrio cholerae serotype O1 (strain ATCC 39315 / El Tor Inaba N16961): rhlB (Q9KV52)
- Vibrio cholerae serotype O1 (strain ATCC 39541 / Classical Ogawa 395 / O395): rhlB (A5F3R4)
- Vibrio cholerae serotype O1 (strain M66-2): rhlB (C3LQR1)
- Vibrio parahaemolyticus serotype O3:K6 (strain RIMD 2210633): rhlB (Q87KH5)
- Vibrio vulnificus (strain CMCP6): rhlB (Q8DDN6)
- Vibrio vulnificus (strain YJ016): rhlB (Q7MGP7)
- Wesselsbron virus (WSLV): C5H431
- West Nile virus (WNV): P06935
- West Nile virus (strain NY-99) (WNV) (West Nile virus (strain NY-1999)): GP1 (Q9Q6P4)
- Western equine encephalitis virus (WEEV): P13896
- Whataroa virus (WHATV): H6SU08
- White bream virus (isolate Blicca bjoerkna L./Germany/DF24/00) (WBV): rep (Q008X6)
- White clover mosaic virus (strain M) (WCMV): P09498
- White clover mosaic virus (strain O) (WCMV): P15402
- Xanthomonas campestris pv. campestris (strain 8004): rhlB (Q4UPY5)
- Xanthomonas campestris pv. campestris (strain ATCC 33913 / DSM 3586 / NCPPB 528 / LMG 568 / P 25): rhlB (Q8P4D4)
- Xanthomonas campestris pv. campestris (strain B100): rhlB (B0RWT6)
- Xanthomonas citri pv. citri (strain 306): rhlB (Q8PFZ3)
- Xanthomonas euvesicatoria pv. vesicatoria (strain 85-10) (Xanthomonas campestris pv. vesicatoria): rhlB (Q3BNH8)
- Xanthomonas oryzae pv. oryzae (strain KACC10331 / KXO85): rhlB (Q5GUR8)
- Xenopus laevis (African clawed frog): ddx21-a (Q9DF35), ddx21-b (Q9DF36), ddx1 (A2VD92), deadsouth (Q9DGP9), an3 (P24346), ddx42 (Q7ZY47), ddx4 (Q91372), ddx55 (Q6AZV7), ddx6 (P54824), dhx29 (A3KMI0), dhx32 (Q5XH12), dhx9 (Q68FK8), eif4a3-a (Q5U526), eif4a3-b (O42226)
- Xenopus tropicalis (Western clawed frog) (Silurana tropicalis): ddx1 (Q5XH91), ddx6 (Q0IHV9), eif4a3 (B7ZTW1)
- Xylella fastidiosa (strain 9a5c): rhlB (Q9PA24)
- Xylella fastidiosa (strain Temecula1 / ATCC 700964): rhlB (Q879Y6)
- Yarrowia lipolytica (strain CLIB 122 / E 150) (Yeast) (Candida lipolytica): DBP10 (Q6C7X8), DBP2 (Q6C4D4), DBP3 (Q6C9P3), DBP4 (Q6CGD1), DBP5 (Q6C3X7), DBP6 (Q6CDN5), DBP7 (Q6C835), DBP8 (Q6C799), DBP9 (Q6BZR4), DED1 (Q6CB69), DHH1 (Q6C0X2), DRS1 (Q6CEB8), FAL1 (Q6C347), HAS1 (Q6C7D2), TIF1 (Q6CDV4), MRH4 (Q6C3J3), PRP28 (Q6C024), PRP5 (Q6CCZ1), ROK1 (Q6CDS6), RRP3 (Q6CH58), SUB2 (Q6CH90)
- Yellow fever virus (isolate Angola/14FA/1971) (YFV): Q1X881
- Yellow fever virus (isolate Ethiopia/Couma/1961) (YFV): Q074N0
- Yellow fever virus (isolate Ivory Coast/1999) (YFV): Q6J3P1
- Yellow fever virus (isolate Ivory Coast/85-82H/1982) (YFV): Q98803
- Yellow fever virus (isolate Uganda/A7094A4/1948) (YFV): Q1X880
- Yellow fever virus (strain 17D vaccine) (YFV): P03314
- Yellow fever virus (strain French neurotropic vaccine FNV) (YFV): Q89277
- Yellow fever virus (strain Ghana/Asibi/1927) (YFV): Q6DV88
- Yellow fever virus (strain Trinidad/TRINID79A/1979) (YFV): Q9YRV3
- Yersinia pestis: rhlB (Q8ZAD8)
- Yersinia pestis (strain Pestoides F): rhlB (A4TRC8)
- Yersinia pestis bv. Antiqua (strain Antiqua): rhlB (Q1CBQ4)
- Yersinia pestis bv. Antiqua (strain Nepal516): rhlB (Q1CNK3)
- Yersinia pseudotuberculosis serotype I (strain IP32953): rhlB (Q66G19)
- Yersinia pseudotuberculosis serotype IB (strain PB1/+): rhlB (B2K046)
- Yersinia pseudotuberculosis serotype O:1b (strain IP 31758): rhlB (A7FD47)
- Yersinia pseudotuberculosis serotype O:3 (strain YPIII): rhlB (B1JQ11)
- Youcai mosaic virus (YoMV): Q66220
- Zea mays (Maize): Q41741, RH3A (A0A1D6GDY8), RH3B (A0A1D6LAB7)
- Zika virus (ZIKV): Q32ZE1
- Zika virus (isolate ZIKV/Human/Cambodia/FSS13025/2010) (ZIKV): A0A142I5B9
- Zika virus (isolate ZIKV/Human/French Polynesia/10087PF/2013) (ZIKV): A0A024B7W1

This is EC 3.6.4.13, RNA helicase.
Class: Hydrolases (EC 3.-.-.-) > Acting on acid anhydrides (EC 3.6.-.-) > Acting on ATP; involved in cellular and subcellular movement (EC 3.6.4.-)
Comments:
- RNA helicases utilize the energy from ATP hydrolysis to unwind RNA.
- Some of them unwind RNA with a 3' to 5' polarity, other show 5' to 3' polarity.
- Some helicases unwind DNA as well as RNA.
- May be identical with EC 3.6.4.12 (DNA helicase). (part 2 of 2)
